Curated chemical-gene interactions, Comparative Toxicogenomics Database
Organism: Homo sapiens

The compound results in increased phosphorylation of protein:
- JAK1, STAT3, TYK2 (PMID 29031523)

The compound results in decreased expression of protein:
- SOCS3 (PMID 29031523)

Interactions in context:
- the compound promotes the reaction [Interferon alpha-2 results in increased expression of EIF2AK2 mRNA] (PMID 29031523)
- the compound promotes the reaction [Interferon alpha-2 results in increased expression of JAK1 protein modified form] (PMID 29031523)
- the compound promotes the reaction [Interferon alpha-2 results in increased phosphorylation of JAK1 protein] (PMID 29031523)
- SOCS3 protein inhibits the reaction [the compound promotes the reaction [Interferon alpha-2 results in increased expression of JAK1 protein modified form]] (PMID 29031523)
- the compound promotes the reaction [Interferon alpha-2 results in increased expression of OAS1 mRNA] (PMID 29031523)
- SOCS3 protein inhibits the reaction [the compound promotes the reaction [Interferon alpha-2 results in increased expression of STAT1 protein modified form]] (PMID 29031523)
- SOCS3 protein inhibits the reaction [the compound promotes the reaction [Interferon alpha-2 results in increased expression of TYK2 protein modified form]] (PMID 29031523)
- the compound promotes the reaction [Interferon alpha-2 results in increased expression of STAT1 protein modified form] (PMID 29031523)
- the compound promotes the reaction [Interferon alpha-2 results in increased phosphorylation of STAT1 protein] (PMID 29031523)
- the compound promotes the reaction [Interferon beta-1b results in increased phosphorylation of STAT1 protein] (PMID 29031523)
- the compound promotes the reaction [Interferon alpha-2 results in increased phosphorylation of STAT2 protein] (PMID 29031523)
- the compound inhibits the reaction [Interferon alpha-2 results in increased phosphorylation of STAT3 protein] (PMID 29031523)
- the compound inhibits the reaction [Interferon beta-1b results in increased phosphorylation of STAT3 protein] (PMID 29031523)
- the compound promotes the reaction [Interferon alpha-2 results in increased expression of TYK2 protein modified form] (PMID 29031523)
- the compound promotes the reaction [Interferon alpha-2 results in increased phosphorylation of TYK2 protein] (PMID 29031523)

Effects on cell and tissue processes:
- the compound promotes the reaction [Interferon alpha-2 results in increased negative regulation of cell population proliferation], in Hepatocytes, Cell Line, Tumor (PMID 29031523)
- the compound results in increased negative regulation of cell population proliferation, in Hepatocytes, Cell Line, Tumor (PMID 29031523)
- the compound promotes the reaction [Interferon alpha-2 results in increased positive regulation of receptor signaling pathway via JAK-STAT], in Hep G2 Cells (PMID 29031523)
- the compound promotes the reaction [Interferon beta-1b results in increased positive regulation of receptor signaling pathway via JAK-STAT], in Hep G2 Cells (PMID 29031523)
- the compound results in increased positive regulation of receptor signaling pathway via JAK-STAT, in Hep G2 Cells (PMID 29031523)
- Janus Kinase Inhibitors inhibits the reaction [the compound promotes the reaction [Interferon alpha-2 results in increased positive regulation of receptor signaling pathway via JAK-STAT]], in Hep G2 Cells (PMID 29031523)
- the compound promotes the reaction [Interferon alpha-2 results in increased positive regulation of type I interferon-mediated signaling pathway], in Hep G2 Cells (PMID 29031523)
- the compound promotes the reaction [Interferon beta-1b results in increased positive regulation of type I interferon-mediated signaling pathway], in Hep G2 Cells (PMID 29031523)
- the compound results in increased positive regulation of type I interferon-mediated signaling pathway, in Hep G2 Cells (PMID 29031523)
- Janus Kinase Inhibitors inhibits the reaction [the compound promotes the reaction [Interferon alpha-2 results in increased positive regulation of type I interferon-mediated signaling pathway]], in Hep G2 Cells (PMID 29031523)

Compound: 6-hydroxy-3-O-methylkaempferol 6-O-glucopyranoside (MeSH C000625361)
